iCHOv1: ASCORBATE AND ALDARATE METABOLISM
Organism: Cricetulus griseus
1 reaction and 1 gene.

reaction | equation | compartment | EC | gene rule | PMID
GULOer: Gulonolactone oxidase, endoplasmic reticulum | L-Gulono-1,4-lactone + O2 -> L-Ascorbate + Hydrogen peroxide + H+ | endoplasmic reticulum | 1.1.3.8 | LOC100760306 | -